UDP-N-acetyl-alpha-D-glucosamine biosynthesis in Fusobacterium nucleatum subsp. nucleatum (strain ATCC 25586 / DSM 15643 / BCRC 10681 / CIP 101130 / JCM 8532 / KCTC 2640 / LMG 13131 / VPI 4355)

Class: Nucleotide-sugar biosynthesis

Sub-pathway: N-acetyl-alpha-D-glucosamine 1-phosphate from alpha-D-glucosamine 6-phosphate (route II)
Step 2 of 2: Bifunctional protein GlmU, gene glmU (FN1991), UniProt Q8RHM3, EC 2.7.7.23, 2.3.1.157
  alpha-D-glucosamine 1-phosphate + acetyl-CoA = N-acetyl-alpha-D-glucosamine 1-phosphate + CoA + H(+) [RHEA:13725]
  N-acetyl-alpha-D-glucosamine 1-phosphate + UTP + H(+) = UDP-N-acetyl-alpha-D-glucosamine + diphosphate [RHEA:13509]
  Cofactors: Mg(2+)
  Location: Cytoplasm
  Function: Catalyzes the last two sequential reactions in the de novo biosynthetic pathway for UDP-N-acetylglucosamine (UDP-GlcNAc). The C-terminal domain catalyzes the transfer of acetyl group from acetyl coenzyme A to glucosamine-1-phosphate (GlcN-1-P) to produce N-acetylglucosamine-1-phosphate (GlcNAc-1-P), which is converted into UDP-GlcNAc by the transfer of uridine 5-monophosphate (from uridine 5-triphosphate), a reaction catalyzed by the N-terminal domain.
  Evidence for the pathway: by sequence model

Sub-pathway: UDP-N-acetyl-alpha-D-glucosamine from N-acetyl-alpha-D-glucosamine 1-phosphate
Step 1 of 1: Bifunctional protein GlmU, gene glmU (FN1991), UniProt Q8RHM3, EC 2.7.7.23, 2.3.1.157
  alpha-D-glucosamine 1-phosphate + acetyl-CoA = N-acetyl-alpha-D-glucosamine 1-phosphate + CoA + H(+) [RHEA:13725]
  N-acetyl-alpha-D-glucosamine 1-phosphate + UTP + H(+) = UDP-N-acetyl-alpha-D-glucosamine + diphosphate [RHEA:13509]
  Cofactors: Mg(2+)
  Location: Cytoplasm
  Function: Catalyzes the last two sequential reactions in the de novo biosynthetic pathway for UDP-N-acetylglucosamine (UDP-GlcNAc). The C-terminal domain catalyzes the transfer of acetyl group from acetyl coenzyme A to glucosamine-1-phosphate (GlcN-1-P) to produce N-acetylglucosamine-1-phosphate (GlcNAc-1-P), which is converted into UDP-GlcNAc by the transfer of uridine 5-monophosphate (from uridine 5-triphosphate), a reaction catalyzed by the N-terminal domain.
  Evidence for the pathway: by sequence model
